Reaction: (4R)-hydroxysphinganine 1-phosphate (MNXM1104415) + H(+) (MNXM1) + ADP (MNXM40333) = (4R)-hydroxysphinganine (MNXM1104918) + ATP (MNXM3)
Mass and charge balanced.
Compounds:
- (4R)-hydroxysphinganine 1-phosphate (MNXM1104415; chebi:64795), C18H39NO6P, charge -1, SMILES CCCCCCCCCCCCCC[C@@H](O)[C@@H](O)[C@@H]([NH3+])COP(=O)([O-])[O-]
- H(+) (MNXM1; mnx:PROTON), H, charge 1, SMILES [H+]
- ADP (MNXM40333; chebi:456216), C10H12N5O10P2, charge -3, SMILES NC1=NC=NC2=C1N=CN2[C@@H]1O[C@H](COP(=O)([O-])OP(=O)([O-])[O-])[C@@H](O)[C@H]1O
- (4R)-hydroxysphinganine (MNXM1104918; chebi:64124), C18H40NO3, charge 1, SMILES CCCCCCCCCCCCCC[C@@H](O)[C@@H](O)[C@@H]([NH3+])CO
- ATP (MNXM3; chebi:30616), C10H12N5O13P3, charge -4, SMILES NC1=NC=NC2=C1N=CN2[C@@H]1O[C@H](COP(=O)([O-])OP(=O)([O-])OP(=O)([O-])[O-])[C@@H](O)[C@H]1O

The same reaction in each source database:
- BiGG: ADP C10H12N5O10P2 + H+ + Phytosphingosine-1-Phosphate = ATP C10H12N5O13P3 + Phytosphingosine
- MetaCyc: phytosphingosine + ATP => phytosphingosine (C18) 1-phosphate + ADP + H+
- Rhea: (4R)-hydroxysphinganine + ATP = (4R)-hydroxysphinganine 1-phosphate + ADP + H(+)
- SABIO-RK: ATP + Phytosphingosine = ADP + Phytosphingosine 1-phosphate
- ModelSEED: ATP + Phytosphingosine = ADP + Phytosphingosine 1-phosphate
- ModelSEED: ATP + Phytosphingosine = ADP + H+ + phytosphingosine-1-P

Names: Sphingosine Kinase 1; PHS kinase; Sphingoid long chain base kinase 4; LCB4_2; sphingolipid long chain base kinase (phytosphingosine); RXN3O-458.c; phytosphingosine kinase; RXN3O-458.e; sphingosine kinase
EC numbers: 2.7.1.91 (sphingosine kinase)
Source identifiers: BiGG SPHK11, MetaCyc RXN3O-458, Rhea 33563, SABIO-RK 15958, ModelSEED rxn09578, ModelSEED rxn21744, ModelSEED rxn38671
MetaNetX MNXR146439
